CGP 12177
Oryctolagus cuniculus, Comparative Toxicogenomics Database, MeSH C033394

CGP 12177 binds to protein:
- ADRB1, ADRB2 (PMID 2462161)

Interactions in context:
- Carvedilol inhibits the reaction [CGP 12177 binds to ADRB1 protein] (PMID 2462161)
- CGP 20712A inhibits the reaction [CGP 12177 binds to ADRB1 protein] (PMID 2462161)
- Nebivolol inhibits the reaction [CGP 12177 binds to ADRB1 protein] (PMID 2462161)
- Pindolol inhibits the reaction [CGP 12177 binds to ADRB1 protein] (PMID 2462161)
- Atenolol inhibits the reaction [CGP 12177 binds to ADRB2 protein] (PMID 2462161)
- Carvedilol inhibits the reaction [CGP 12177 binds to ADRB2 protein] (PMID 2462161)
- ICI 118551 inhibits the reaction [CGP 12177 binds to ADRB2 protein] (PMID 2462161)
- Labetalol inhibits the reaction [CGP 12177 binds to ADRB2 protein] (PMID 2462161)
- Pindolol inhibits the reaction [CGP 12177 binds to ADRB2 protein] (PMID 2462161)
- Propranolol inhibits the reaction [CGP 12177 binds to ADRB2 protein] (PMID 2462161)
